Reaction: NADP+ + D-Gluconate <-> H+ + NADPH + 2-Dehydro-D-gluconate (SABIO-RK)

Escherichia coli: gluconate 2-dehydrogenase (EC 1.1.1.215).
  - 2-Dehydro-D-gluconate + NADPH + H+ => D-Gluconate + NADP+; rate law Michaelis-Menten; recombinant; pH 7.5; kcat/Km(2-Dehydro-D-gluconate) 2.7e+04 M^-1 s^-1, kcat 40.7 s^-1, concentration(NADPH) 0.00025 M, Vmax 0.00115 mol s^-1 g^-1, Km(2-Dehydro-D-gluconate) 0.0015 M, concentration(2-Dehydro-D-gluconate) 0.0004 to 0.02 M